Regulon: HrcA regulon
Species: Actinosynnema mirum DSM 43827
Database: RegPrecise 3
Biological process: Heat shock response
Effector: Heat shock
Regulator family: HrcA
Regulator locus tag: Amir_1241
Regulog: HrcA - Frankineae/Propionibacterineae/Pseudonocardiaceae
Regulator type: Transcription factor
Regulation mode: repressor
Size: 4 genes in 3 operons
Method: comparative genomics reconstruction; positions are relative to the first gene's start codon

Regulated operons:
Operon groL2
  Sites: CTTGCACTCTCGGGTGGCGAGTGCTAA at -213 (score 6.8); CTGGCACTCGGCACTGCTGAGTGCCAG at -178 (score 6.9)
  groL2 (Amir_0442): Heat shock protein 60 family chaperone GroEL
Operon COG2331
  Site: TTGGCACTCGTGACGTGGGAGTGCCAA at -50 (score 6.4)
  COG2331 (Amir_0626): Conserved hypothetical protein
Operon groS-groL
  Site: TTGGCACTCGAATGGGTAGAGTGCTAG at -128 (score 6.7)
  groS (Amir_6544): Heat shock protein 60 family co-chaperone GroES
  groL (Amir_6543): Heat shock protein 60 family chaperone GroEL
